Pathway figure: Regulation of FABP4/aP2 secretion from adipocytes
Paper: Adipokine FABP4 integrates energy stores and counterregulatory metabolic responses. Kacey J. Prentice, et al. J Lipid Res. 2019 Apr;60(4):734-740. PMC6446704, F2
Automatic matches of the figure's words to Homo sapiens gene names (unchecked): FABP4, TG, FEA, MAG

Caption: Regulation of FABP4/aP2 secretion from adipocytes. Circulating FABP4/aP2 levels are increased during obesity and regulated in response to feeding and fasting. In the fed state, insulin suppresses FABP4/aP2 secretion from adipocytes, whereas fasting and signals downstream of lipolytic stimuli induce secretion. Activation of the β-adrenergic receptor (β-AR) raises intracellular cAMP levels, which act to initiate lipolysis. Induction of FABP4/aP2 secretion requires the actions of lipolytic enzymes ATGL and HSL, and to a lesser extent MGL, and the liberation of FFAs. Once lipolysis is initiated, FABP4/aP2 may be released in a compartmentalized fashion through the lysosomal pathway, and to lesser extent through multivesicular bodies (MVBs). How FABP4/aP2 is recruited into these vesicular compartments remains to be explored. AC, adenylyl cyclase; CGI-58, comparative gene identification-58; DAG, diacylglycerol; EE, early endosome; LE, late endosome; LYS, lysosome; MAG, monoacylglycerol; PKA, protein kinase A; TG, triglyceride.
